Candidate Homo sapiens genes, from OCR of the figure and alias matching: PORCN, LRP6, LRP5, APC, GSK3B, CTNNB1, LEF1, DKK1
Candidate Mus musculus genes, from OCR of the figure and alias matching: 106821731, Porcn, Lrp6, Lrp5, Apc, Gsk3b, Ctnnb1, Lef1, Dkk1

Caption: Role of PORCN and DKK1 in Wnt/β-catenin pathway signaling. (A) The porcupine (PORCN) enzyme is necessary for proper Wnt signaling to occur. PORCN is located within the endoplasmic reticulum and modifies Wnt ligands via the addition of adding palmitoleic acid. Ligands are then processed by the golgi body and ultimately secreted. Secretion of Wnt ligand can be blocked by PORCN inhibitors (e.g. CGX-1321). (B) Dickkopf-1 (DKK1) is a Wnt-target gene that encodes the DKK1 protein. As levels of DKK1 protein increase, Wnt signaling is eventually inhibited via a negative feedback mechanism. DKK1 can be inhibited by DKK1 antibody (e.g. DKN-01).
Paper: Manipulating the Wnt/β-catenin signaling pathway to promote anti-tumor immune infiltration into the TME to sensitize ovarian cancer to ICB therapy. J.A. Wall, et al. Gynecol Oncol. ;160(1):285-294. PMC9107782, F1
Pathway figure: Manipulating the Wnt/Beta-catenin signaling pathway to promote anti-tumor immune infiltration into the TME to sensitize ovarian cancer to ICB therapy
